Curated chemical-gene interactions, Comparative Toxicogenomics Database
Organism: Mus musculus

The compound results in increased expression of mRNA:
- Ucp1 (PMID 10600643)

Interactions in context:
- the compound binds to and results in increased activity of RXRA protein (PMID 16731579)

Compound: Methoprene (MeSH D008726)
